YNCB0015W (SGD:S000006708)
GO-CAM causal activity model. Organism: Saccharomyces cerevisiae S288C.

Annotated activities:
- YNCB0015W acts in translational elongation [curator inference: PMID 9023104]
- YNCB0015W has triplet codon-amino acid adaptor activity [match to sequence model: PMID 9023104]
Other statements:
- YNCB0015W (located in cytosol) [curator inference: PMID 9023104]